The salvage biosynthetic pathway of GDP-l-Fuc and chemoenzymatic synthesis of GDP-colitose
Biochemical characterization of an α1,2-colitosyltransferase from Escherichia coli O55:H7. Zhigang Wu, et al. Glycobiology. 2016 May;26(5):493-500. PMC4813730, F3

The salvage biosynthetic pathway of GDP-l-Fuc and chemoenzymatic synthesis of GDP-colitose. FKP, l-fucokinase/GDP-l-Fuc pyrophosphorylase from Bacteroides fragilis 9343; EcPPA, inorganic pyrophosphatase from E. coli O157. This figure is available in black and white in print and in color at Glycobiology online.

Automatic matches of the figure's words to Homo sapiens gene names (unchecked): WDTC1
